Pathway figure: General synthetic pathway of coumacines
Paper: Synthesis, characterization and antibacterial activity of novel heterocycle, coumacine, and two of its derivatives. Yasser Fakri Mustafa. Saudi Pharm J. 2018 Sep;26(6):870-875. PMC6128705, S1
